Relations of Homo sapiens SRGAP2B in Comparative Toxicogenomics Database, through Pathway Commons
This database curates links between chemicals and genes. Its gene-to-gene pairs are inferred by rule, often only because both genes are linked to the same chemical, so the cited papers may not show a direct effect.

SRGAP2B has its state changed by AQP7 [PMID 11972053, 32406909]; AQP9 [PMID 11972053, 19341753, 32406909]; AS3MT [PMID 28537708, 32406909]; CTSL [PMID 23968587, 32406909]; GSTO1 [PMID 16930657, 32406909]; PNP [PMID 12928150, 19248796, 32406909]; SLCO1B1 [PMID 16479312, 32406909].
SRGAP2B is affected by arsenite(3-) [PMID 32406909]; cadmium dichloride [PMID 26472689]; doxorubicin [PMID 29803840]; leflunomide [PMID 28988120]; paraoxon [PMID 24413757]; perfluorooctane-1-sulfonic acid [PMID 27153767]; sodium arsenite [PMID 34032870]; trichostatin A [PMID 28542535]; valproic acid [PMID 26705709].
SRGAP2B is in a complex with G3BP1.